Dimethoate
Porcellio dilatatus, Comparative Toxicogenomics Database, MeSH D004117

Dimethoate results in decreased activity of protein:
- ACHE (PMID 15779760)
